Protoporphyrin-IX biosynthesis in Corynebacterium diphtheriae (strain ATCC 700971 / NCTC 13129 / Biotype gravis)

Class: Porphyrin-containing compound metabolism

Sub-pathway: 5-aminolevulinate from L-glutamyl-tRNA(Glu)
Step 1 of 2: Glutamyl-tRNA reductase, gene hemA (DIP0400), UniProt Q6NJK1, EC 1.2.1.70
  (S)-4-amino-5-oxopentanoate + tRNA(Glu) + NADP(+) = L-glutamyl-tRNA(Glu) + NADPH + H(+) [RHEA:12344]
  Function: Catalyzes the NADPH-dependent reduction of glutamyl-tRNA(Glu) to glutamate 1-semialdehyde (GSA).
  Evidence for the pathway: by sequence model
Step 2 of 2: Glutamate-1-semialdehyde 2,1-aminomutase, gene hemL (DIP0409), UniProt Q6NJJ2, EC 5.4.3.8
  (S)-4-amino-5-oxopentanoate = 5-aminolevulinate [RHEA:14265]
  Cofactors: pyridoxal 5'-phosphate
  Location: Cytoplasm
  Evidence for the pathway: by sequence model

Sub-pathway: coproporphyrinogen-III from 5-aminolevulinate
Step 2 of 4: Porphobilinogen deaminase, gene hemC (DIP0401), UniProt Q6NJK0, EC 2.5.1.61
  4 porphobilinogen + H2O = hydroxymethylbilane + 4 NH4(+) [RHEA:13185]
  Cofactors: dipyrromethane
  Function: Tetrapolymerization of the monopyrrole PBG into the hydroxymethylbilane pre-uroporphyrinogen in several discrete steps.
  Evidence for the pathway: by sequence model
Step 4 of 4: Uroporphyrinogen decarboxylase, gene hemE (DIP0407), UniProt Q6NJJ4, EC 4.1.1.37
  uroporphyrinogen III + 4 H(+) = coproporphyrinogen III + 4 CO2 [RHEA:19865]
  Location: Cytoplasm
  Evidence for the pathway: by sequence model
